Reaction: hexanoyl-CoA (MNXM1103616) + Ferricenium hexafluorophosphate (MNXM162427) = (2E)-hexenoyl-CoA (MNXM1104717) + Ferrocenium hexafluorophosphate (MNXM162428)
Not balanced or not checked.
Compounds:
- hexanoyl-CoA (MNXM1103616; chebi:62620), C27H42N7O17P3S, charge -4, SMILES CCCCCC(=O)SCCNC(=O)CCNC(=O)[C@H](O)C(C)(C)COP(=O)([O-])OP(=O)([O-])OC[C@H]1O[C@@H](N2C=NC3=C2N=CN=C3N)[C@H](O)[C@@H]1OP(=O)([O-])[O-]
- Ferricenium hexafluorophosphate (MNXM162427; sabiorkM:20753), C10H10Fe, charge 1, SMILES C1=C[CH-]C=C1.C1=C[CH-]C=C1.[Fe+3]
- (2E)-hexenoyl-CoA (MNXM1104717; chebi:62077), C27H40N7O17P3S, charge -4, SMILES CCC/C=C/C(=O)SCCNC(=O)CCNC(=O)[C@H](O)C(C)(C)COP(=O)([O-])OP(=O)([O-])OC[C@H]1O[C@@H](N2C=NC3=C2N=CN=C3N)[C@H](O)[C@@H]1OP(=O)([O-])[O-]
- Ferrocenium hexafluorophosphate (MNXM162428; sabiorkM:20754)

The same reaction in each source database:
- SABIO-RK: Hexanoyl-CoA + Ferricenium hexafluorophosphate = trans-Hex-2-enoyl-CoA + Ferrocenium hexafluorophosphate

Names: medium-chain acyl-CoA dehydrogenase; long-chain-acyl-CoA dehydrogenase
EC numbers: 1.3.8.7 (medium-chain acyl-CoA dehydrogenase); 1.3.8.8 (long-chain-acyl-CoA dehydrogenase)
Source identifiers: SABIO-RK 6744
MetaNetX MNXR132920
